Relations of Homo sapiens ATF7IP in Comparative Toxicogenomics Database, through Pathway Commons
This database curates links between chemicals and genes. Its gene-to-gene pairs are inferred by rule, often only because both genes are linked to the same chemical, so the cited papers may not show a direct effect.

ATF7IP has its expression controlled by NOG [PMID 27188386].
ATF7IP has its state changed by AQP7 [PMID 11972053, 32406909]; AQP9 [PMID 11972053, 19341753, 32406909]; AS3MT [PMID 28537708, 32406909]; CTSL [PMID 23968587, 32406909]; GSTO1 [PMID 16930657, 32406909]; PNP [PMID 12928150, 19248796, 32406909]; SLCO1B1 [PMID 16479312, 32406909].
ATF7IP is affected by 17beta-estradiol [PMID 19429434, 31614463]; Arsenic [PMID 25304211]; CGP 52608 [PMID 28238834]; Delta(9)-tetrahydrocannabinol [PMID 29691375]; FR900359 [PMID 37730182]; PhIP [PMID 20816883]; Zinc deficiency [PMID 18593933]; acrolein [PMID 32699268]; aflatoxin B1 [PMID 27153756]; alpha-pinene [PMID 32699268]; aristolochic acid A [PMID 33212167]; arsenite(3-) [PMID 32406909]; atrazine [PMID 22378314]; benzo[a]pyrene [PMID 27901495]; benzo[a]pyrene diol epoxide I [PMID 20018196]; bisphenol A [PMID 31601247]; caffeine [PMID 35688186]; coumarin [PMID 35688186]; crocidolite asbestos [PMID 17331233]; dorsomorphin [PMID 27188386]; doxorubicin [PMID 29803840]; hexadecanoic acid [PMID 28073184]; leflunomide [PMID 28988120]; methylarsonous acid [PMID 24625837]; methylmercury chloride [PMID 26272509, 27188386].
ATF7IP is affected by ozone [PMID 32699268]; paracetamol [PMID 21420995]; quercetin [PMID 21632981]; raloxifene hydrochloride [PMID 19429434]; resorcinol [PMID 22623647]; sunitinib [PMID 31533062]; tamoxifen [PMID 19429434]; testosterone [PMID 33359661]; thimerosal [PMID 27188386]; trichostatin A [PMID 15901671, 24935251, 26272509, 27188386]; urethane [PMID 28818685]; valproic acid [PMID 23179753]; volatile organic compound [PMID 32699268].
ATF7IP is in a complex with G3BP1; RORA.